# MRNA_scanning
Type: phenotype
Organism: Homo sapiens
Identifier: SIGNOR-PH208

Curated causal relations that act on it:
48S_initiation_complex (complex: messenger RNA, EIF4B, eIF4F_complex, 43S_pre_initiation_complex) up-regulates MRNA_scanning (phenotype) (indirect).
  Evidence (PMID 29401259; Homo sapiens): The 48S complex scans mRNA from 5′ to 3′ until it identifies an AUG start codon in an appropriate sequence context (Kozak consensus)